Reaction: 2 H(+) + biliverdin IXalpha + 2 Reduced-ferredoxins = 2 Oxidized-ferredoxins + (3Z)-phytochromobilin
Mass and charge balanced.
Compounds:
- H(+) (MNXM1; mnx:PROTON), H, charge 1, SMILES [H+]
- biliverdin IXalpha (MNXM416; chebi:57991), C33H32N4O6, charge -2, SMILES C=CC1=C(C)/C(=C/C2=N/C(=C\C3=C(CCC(=O)[O-])C(C)=C(/C=C4\NC(=O)C(C)=C4C=C)N3)C(CCC(=O)[O-])=C2C)NC1=O
- Reduced-ferredoxins (MNXM681091; seedM:cpd28082), Fe2S2*8, charge 5, SMILES [*][*][Fe+2]1([*][*])S[Fe+3]([*][*])([*][*])S1
- Oxidized-ferredoxins (MNXM588581; seedM:cpd27757), Fe2S2*8, charge 6, SMILES [*][*][Fe+3]1([*][*])S[Fe+3]([*][*])([*][*])S1
- (3Z)-phytochromobilin (MNXM733867; chebi:57439), C33H34N4O6, charge -2, SMILES C=CC1=C(C)/C(=C/C2=N/C(=C\C3=C(CCC(=O)[O-])C(C)=C(/C=C4\NC(=O)[C@H](C)\C4=C\C)N3)C(CCC(=O)[O-])=C2C)NC1=O

The same reaction in each source database:
- ModelSEED: (3Z)-Phytochromobilin + 2 Oxidized-ferredoxins = 2 H+ + Biliverdin + 2 Reduced-ferredoxins

Names: phytochromobilin:ferredoxin oxidoreductase
EC numbers: 1.3.7.4 (phytochromobilin:ferredoxin oxidoreductase)
Source identifiers: ModelSEED rxn46210
MetaNetX MNXR186745
